Organism: Homo sapiens
Source: CellChatDB v2

Ligand -> receptor pairs (+ joins subunits):
NMU -> NMUR1 (secreted signaling; KEGG: hsa04080)
NMU -> NMUR2 (secreted signaling; KEGG: hsa04080)
NMS -> NMUR1 (secreted signaling; PMID 29288685)
NMS -> NMUR2 (secreted signaling; PMID 29288685)

Ligand-side genes: NMS (Neuromedin-S); NMU (Neuromedin-U)
Receptor genes: NMUR1 (Neuromedin-U receptor 1); NMUR2 (Neuromedin-U receptor 2)

Signalling family: NMU signalling